Yohimbine
Drosophila melanogaster, Comparative Toxicogenomics Database, MeSH D015016

Interactions in context:
- cinnamyl alcohol inhibits the reaction [OAMB protein binds to Yohimbine] (PMID 15986384)
- Eugenol inhibits the reaction [OAMB protein binds to Yohimbine] (PMID 15986384)
- OAMB protein binds to Yohimbine (PMID 15986384)
